KCNK13 (Homo sapiens): relations recorded in HumanCyc
The pairs below are inferred automatically from reactions and complexes. Any citations are for those, not for the pair itself.

KCNK13 catalyses a step that follows the step catalysed by SLC24A1.
KCNK13 catalyses a step that precedes the step catalysed by SLC24A1.
KCNK13 controls transport of the chemical potassium(1+) [PMID 9023774, 9230439, 9452476, 9831708, 10025409, 10219239 and 51 more].